CREB3 (cAMP responsive element binding protein 3)
Signalling relations curated in SPIKE. Organism: Homo sapiens.

Interacts with: CCR1 (Y2H) [PMID 17145710]; BNIP2 (IP) [PMID 16189514]; DDIT3 (IP) [PMID 16189514]; MALL (Y2H) [PMID 16189514, 17145710]; EMD (IP) [PMID 16189514]; CCR5 (Y2H) [PMID 17145710]; CREB3L1 (IP) [PMID 16189514]; CREB3L3 (IP) [PMID 16713569]; STX8 (IP) [PMID 16189514]; NFIL3 (IP) [PMID 16189514]; APPBP2 (IP) [PMID 16189514]; HCFC1 (Y2H) [PMID 10629049, 17145710]; CEBPG (IP) [PMID 16189514]